Increase, Sulfonylurea receptor binding leads to Increase, Cell membrane depolarization
Key event relationship 1745, AOP-Wiki
Upstream event: Increase, Sulfonylurea receptor binding
Downstream event: Increase, Cell membrane depolarization

Part of:
- Sulfonylureareceptor binding leading to mortality (AOP 361)